# Diflunisal (JAN/USP/INN)
KEGG drug D00130
Also called: Dolobid (TN)

## Properties
  Formula: C13H8F2O3
  Exact mass: 250.0442
  Mol weight: 250.20

## Efficacy
  Analgesic, Anti-inflammatory, COX inhibitor

## Targets
  PTGS2 (COX2)

## Pathways of the targets
  Arachidonic acid metabolism (hsa00590)

## Class
  Anti-inflammatory
  DG01504  Nonsteroidal anti-inflammatory drug (NSAID)
  DG01909  Anti-inflammatory drug, salicylic acid derivatives

## Classification
  Anatomical Therapeutic Chemical (ATC) classification > N NERVOUS SYSTEM > N02 ANALGESICS > N02B OTHER ANALGESICS AND ANTIPYRETICS > N02BA Salicylic acid and derivatives > N02BA11 Diflunisal
  USP drug classification > Analgesics > Nonsteroidal Anti-inflammatory Drugs > Diflunisal
  Drug groups > Anti-inflammatory > DG01504  Nonsteroidal anti-inflammatory drug (NSAID) > DG01909  Anti-inflammatory drug, salicylic acid derivatives
  Drug classes > Anti-inflammatory > DG01504  Nonsteroidal anti-inflammatory drug (NSAID)
  Target-based classification of drugs > Enzymes > Oxidoreductases (EC1) > Prostaglandin synthase > PTGS2 (COX2)
  New drug approvals in Europe [br08329.html] > European public assessment reports (EPAR) authorised medicine

## Comment
  Salicylic acid derivative
  Same as: C01691
  ATC code: N02BA11
  Product: D00130<US>

## Cross-references
  CAS: 22494-42-4
  PubChem: 7847198
  PDB-CCD: 1FL[PDBj]
  LigandBox: D00130
  NIKKAJI: J3.155K
